sigX regulon
Pseudomonas aeruginosa PAO1, Abasy Atlas

Regulator gene: PA1776, RNA polymerase sigma factor SigX

Activated targets (292):
- PA3972, acyl-CoA dehydrogenase: weak evidence
- PA1096, hypothetical protein: weak evidence
- PA1093, hypothetical protein: weak evidence
- mexH (PA4206), resistance-nodulation-cell division (RND) efflux membrane fusion protein: weak evidence
- nirS (PA0519), nitrite reductase: weak evidence
- aspC (PA3139), aromatic amino acid aminotransferase: weak evidence
- PA4131, iron-sulfur protein: weak evidence
- PA0418, hypothetical protein: weak evidence
- pvdD (PA2399), pyoverdine synthetase D: weak evidence
- PA1942, hypothetical protein: weak evidence
- PA3327, non-ribosomal peptide synthetase: weak evidence
- PA5462, hypothetical protein: weak evidence
- bioA (PA0420), adenosylmethionine-8-amino-7-oxononanoate aminotransferase: weak evidence
- PA3284, hypothetical protein: weak evidence
- PA3285, ECF subfamily sigma-70 factor: weak evidence
- PA3286, 3-oxoacyl-ACP synthase: weak evidence
- nirN (PA0509), cytochrome C: weak evidence
- PA0256, hypothetical protein: weak evidence
- PA3281, hypothetical protein: weak evidence
- PA3282, hypothetical protein: weak evidence
- PA3328, FAD-dependent monooxygenase: weak evidence
- popB (PA1708), translocator protein PopB: weak evidence
- PA3517, adenylosuccinate lyase: weak evidence
- pntAB (PA0195.1), NAD(P) transhydrogenase subunit alpha: weak evidence
- gmhB (PA0006), D,D-heptose 1,7-bisphosphate phosphatase: weak evidence
- PA3595, major facilitator superfamily transporter: weak evidence
- cmpX (PA1775), hypothetical protein: weak evidence
- mexB (PA0426), resistance-nodulation-cell division (RND) multidrug efflux transporter MexB: weak evidence
- PA2560, hypothetical protein: weak evidence
- hvn (PA1914), hypothetical protein: weak evidence
- PA2566, hypothetical protein: weak evidence
- PA1500, 2-hydroxy-3-oxopropionate reductase: weak evidence
- PA3912, hypothetical protein: weak evidence
- PA2565, hypothetical protein: weak evidence
- PA5464, hypothetical protein: weak evidence
- PA2777, hypothetical protein: weak evidence
- mexA (PA0425), resistance-nodulation-cell division (RND) multidrug efflux membrane fusion protein MexA: weak evidence
- PA3871, PpiC-type peptidyl-prolyl cis-trans isomerase: weak evidence
- rplC (PA4263), 50S ribosomal protein L3: weak evidence
- PA4625, hypothetical protein: weak evidence
- PA4624, hypothetical protein: weak evidence
- folC (PA3111), folylpolyglutamate synthetase: weak evidence
- oprM (PA0427), multidrug ABC transporter: weak evidence
- PA4620, hypothetical protein: weak evidence
- PA2211, hypothetical protein: weak evidence
- hmuV (PA4706), hemin importer ATP-binding subunit: weak evidence
- oprG (PA4067), outer membrane protein OprG: weak evidence
- PA4782, hypothetical protein: weak evidence
- PA4783, hypothetical protein: weak evidence
- PA0248, transcriptional regulator: weak evidence
- atpH (PA5557), ATP synthase F0F1 subunit delta: weak evidence
- PA3865.1, amino acid binding protein: weak evidence
- PA3808, hypothetical protein: weak evidence
- mexI (PA4207), resistance-nodulation-cell division (RND) efflux transporter: weak evidence
- atpC (PA5553), ATP synthase F0F1 subunit epsilon: weak evidence
- PA5463, hypothetical protein: weak evidence
- atpA (PA5556), ATP synthase F0F1 subunit alpha: weak evidence
- PA5461, hypothetical protein: weak evidence
- atpG (PA5555), ATP synthase F0F1 subunit gamma: weak evidence
- atpF (PA5558), ATP synthase F0F1 subunit B: weak evidence
- atpE (PA5559), ATP synthase F0F1 subunit C: weak evidence
- atpD (PA5554), ATP synthase F0F1 subunit beta: weak evidence
- PA4455, ABC transporter permease: weak evidence
- pilA (PA4525), type 4 fimbrial PilA: weak evidence
- rpsQ (PA4254), 30S ribosomal protein S17: weak evidence
- aer (PA1561), aerotaxis receptor Aer: weak evidence
- PA3459, glutamine amidotransferase: weak evidence
- nirD (PA0515), assimilatory nitrite reductase small subunit: weak evidence
- PA1530, hypothetical protein: weak evidence
- ftsL (PA4419), cell division protein FtsL: weak evidence
- PA3762, hypothetical protein: weak evidence
- pmtA (PA0798), phospholipid methyltransferase: weak evidence
- pncB1 (PA4919), nicotinate phosphoribosyltransferase: weak evidence
- PA3110, hypothetical protein: weak evidence
- PA5519, acyl-CoA thioesterase: weak evidence
- PA0454, hypothetical protein: weak evidence
- phuS (PA4709), hemin degrading factor: weak evidence
- rpsA (PA3162), 30S ribosomal protein S1: weak evidence
- phzC1 (PA4212), phenazine biosynthesis protein PhzC: weak evidence
- phuW (PA4705), hypothetical protein: weak evidence
- PA4657, hypothetical protein: weak evidence
- phuU (PA4707), ABC transporter permease: weak evidence
- phuT (PA4708), Heme-transporter, PhuT: weak evidence
- rplV (PA4258), 50S ribosomal protein L22: weak evidence
- rplW (PA4261), 50S ribosomal protein L23: weak evidence
- tolQ (PA0969), TolQ protein: weak evidence
- exsB (PA1712), exoenzyme S synthesis protein B: weak evidence
- rplP (PA4256), 50S ribosomal protein L16: weak evidence
- rplN (PA4253), 50S ribosomal protein L14: weak evidence
- PA3819, hypothetical protein: weak evidence
- PA2541, CDP-alcohol phosphatidyltransferase: weak evidence
- PA0107, cytochrome C oxidase assembly protein: weak evidence
- kefB (PA1207), glutathione-regulated potassium-efflux system protein KefB: weak evidence
- tolB (PA0972), translocation protein TolB: weak evidence
- tolA (PA0971), TolA protein: weak evidence
- rplE (PA4251), 50S ribosomal protein L5: weak evidence
- rplB (PA4260), 50S ribosomal protein L2: weak evidence
- PA5510, transporter: weak evidence
- lipA (PA3996), lipoyl synthase: weak evidence
- lysS (PA3700), lysyl-tRNA synthetase: weak evidence
- PA4899, aldehyde dehydrogenase: weak evidence
- fabB (PA1609), 3-oxoacyl-ACP synthase: weak evidence
- PA2692, transcriptional regulator: weak evidence
- PA3460, acetyltransferase: weak evidence
- PA3461, hypothetical protein: weak evidence
- PA4881, hypothetical protein: weak evidence
- rbfA (PA4743), ribosome-binding factor A: weak evidence
- PA2462, hypothetical protein: weak evidence
- PA5517, hypothetical protein: weak evidence
- PA3267, hypothetical protein: weak evidence
- PA0834, acyltransferase: weak evidence
- PA2215, hypothetical protein: weak evidence
- PA3109, hypothetical protein: weak evidence
- aroP1 (PA3000), aromatic amino acid transporter AroP1: weak evidence
- oprD (PA0958), porin: weak evidence
- tyrS2 (PA0668), tyrosyl-tRNA synthetase: weak evidence
- PA2950, reductase: weak evidence
- PA5174, beta-ketoacyl synthase: weak evidence
- pscD (PA1717), type III export protein PscD: weak evidence
- PA2881, two-component response regulator: weak evidence
- PA2882, two-component sensor: weak evidence
- algJ (PA3549), alginate o-acetyltransferase AlgJ: weak evidence
- PA1499, hypothetical protein: weak evidence
- pscF (PA1719), type III export protein PscF: weak evidence
- PA2405, hypothetical protein: weak evidence
- PA0502, biotin biosynthesis protein BioH: weak evidence
- lasI (PA1432), autoinducer synthesis protein LasI: weak evidence
- PA3822, preprotein translocase subunit YajC: weak evidence
- algF (PA3550), alginate o-acetyltransferase AlgF: weak evidence
- PA3081, hypothetical protein: weak evidence
- lptA (PA0005), lysophosphatidic acid acyltransferase, LptA: weak evidence
- coxA (PA0106), cytochrome C oxidase subunit I: weak evidence
- lpxA (PA3644), UDP-N-acetylglucosamine acyltransferase: weak evidence
- PA2410, hypothetical protein: weak evidence
- rpoA (PA4238), DNA-directed RNA polymerase subunit alpha: weak evidence
- PA1659, hypothetical protein: weak evidence
- PA1658, hypothetical protein: weak evidence
- PA0346, hypothetical protein: weak evidence
- PA3331, cytochrome P450: weak evidence
- PA1848, major facilitator superfamily transporter: weak evidence
- PA0942, transcriptional regulator: weak evidence
- aroQ1 (PA4846), 3-dehydroquinate dehydratase: weak evidence
- bioB (PA0500), biotin synthase: weak evidence
- glyS (PA0008), glycyl-tRNA synthetase subunit beta: weak evidence
- narK1 (PA3877), nitrite extrusion protein 1: weak evidence
- glyQ (PA0009), glycyl-tRNA synthetase subunit alpha: weak evidence
- bioD (PA0504), dithiobiotin synthetase: weak evidence
- PA2486, hypothetical protein: weak evidence
- pntB (PA0196), pyridine nucleotide transhydrogenase subunit beta: weak evidence
- pvdL (PA2424), peptide synthase: weak evidence
- rpsL (PA4268), 30S ribosomal protein S12: weak evidence
- pvdJ (PA2400), protein PvdJ: weak evidence
- rpsJ (PA4264), 30S ribosomal protein S10: weak evidence
- rpsI (PA4432), 30S ribosomal protein S9: weak evidence
- PA1053, hypothetical protein: weak evidence
- pscK (PA1724), type III export protein PscK: weak evidence
- PA5518, potassium efflux transporter: weak evidence
- pscI (PA1722), type III export protein PscI: weak evidence
- rpsS (PA4259), 30S ribosomal protein S19: weak evidence
- pscL (PA1725), type III secretion system protein: weak evidence
- pscB (PA1715), type III export apparatus protein: weak evidence
- pscC (PA1716), type III secretion outer membrane protein PscC: weak evidence
- PA0690, hypothetical protein: weak evidence
- PA0691, hypothetical protein: weak evidence
- PA0102, carbonic anhydrase: weak evidence
- PA0697, hypothetical protein: weak evidence
- PA2072, hypothetical protein: weak evidence
- pscE (PA1718), type III export protein PscE: weak evidence
- PA2409, ABC transporter permease: weak evidence
- exsD (PA1714), ExsD protein: weak evidence
- exsE (PA1711), ExsE protein: weak evidence
- phzF1 (PA1904), phenazine biosynthesis protein: weak evidence
- exsC (PA1710), exoenzyme S synthesis protein C: weak evidence
- PA1662, ClpA/B-type protease: weak evidence
- exsA (PA1713), transcriptional regulator ExsA: weak evidence
- PA0469, hypothetical protein: weak evidence
- PA2403, hypothetical protein: weak evidence
- PA2402, peptide synthase: weak evidence
- accA (PA3639), acetyl-CoA carboxylase carboxyltransferase subunit alpha: weak evidence
- PA2404, hypothetical protein: weak evidence
- accC (PA4848), acetyl-CoA carboxylase biotin carboxylase subunit: weak evidence
- accB (PA4847), acetyl-CoA carboxylase biotin carboxyl carrier protein subunit: weak evidence
- pdxA2 (PA2212), 4-hydroxythreonine-4-phosphate dehydrogenase: weak evidence
- PA2406, hypothetical protein: weak evidence
- pykF (PA1498), pyruvate kinase: weak evidence
- pqsA (PA0996), coenzyme A ligase: weak evidence
- bioF (PA0501), 8-amino-7-oxononanoate synthase: weak evidence
- PA0951, hypothetical protein: weak evidence
- PA1852, hypothetical protein: weak evidence
- PA0953, thioredoxin: weak evidence
- cupB2 (PA4085), chaperone CupB2: weak evidence
- coIII (PA0108), cytochrome C oxidase subunit III: weak evidence
- rhlB (PA3478), rhamnosyltransferase subunit B: weak evidence
- PA4849, hypothetical protein: weak evidence
- rhlA (PA3479), rhamnosyltransferase subunit A: weak evidence
- pilN (PA5043), type 4 fimbrial biogenesis protein PilN: weak evidence
- PA0359, hypothetical protein: weak evidence
- PA0358, hypothetical protein: weak evidence
- PA5508, glutamine synthetase: weak evidence
- bioC (PA0503), biotin synthesis protein BioC: weak evidence
- fpvA (PA2398), ferripyoverdine receptor: weak evidence
- rpmC (PA4255), 50S ribosomal protein L29: weak evidence
- PA5504, D-methionine ABC transporter: weak evidence
- fliC (PA1092), flagellin type B: weak evidence
- phzE1 (PA4214), phenazine biosynthesis protein PhzE: weak evidence
- PA5217, iron ABC transporter substrate-binding protein: weak evidence
- phzG2 (PA1905), pyridoxamine 5'-phosphate oxidase: weak evidence
- rplX (PA4252), 50S ribosomal protein L24: weak evidence
- der (PA3799), GTP-binding protein EngA: weak evidence
- PA0968, hypothetical protein: weak evidence
- phzB1 (PA4211), phenazine biosynthesis protein: weak evidence
- snr1 (PA3032), cytochrome C Snr1: weak evidence
- potC (PA3609), polyamine transporter PotC: weak evidence
- PA3012, hypothetical protein: weak evidence
- coxB (PA0105), cytochrome C oxidase subunit II: weak evidence
- crfX (PA1774), CrfX protein: weak evidence
- truB (PA4742), tRNA pseudouridine synthase B: weak evidence
- lpxB (PA3643), lipid-A-disaccharide synthase: weak evidence
- acyP (PA0954), acylphosphatase: weak evidence
- pctC (PA4307), chemotactic transducer PctC: weak evidence
- PA1181, sensor protein: weak evidence
- PA0320, hypothetical protein: weak evidence
- PA3329, hypothetical protein: weak evidence
- PA4452, hypothetical protein: weak evidence
- foxA (PA2466), Ferrioxamine receptor FoxA: weak evidence
- PA4453, hypothetical protein: weak evidence
- PA0046, hypothetical protein: weak evidence
- tilS (PA3638), hypothetical protein: weak evidence
- fabZ (PA3645), (3R)-hydroxymyristoyl-ACP dehydratase: weak evidence
- PA4454, hypothetical protein: weak evidence
- fabD (PA2968), malonyl CoA-ACP transacylase: weak evidence
- PA4456, ABC transporter ATP-binding protein: weak evidence
- PA0987, hypothetical protein: weak evidence
- fabA (PA1610), 3-hydroxydecanoyl-ACP dehydratase: weak evidence
- narH (PA3874), respiratory nitrate reductase subunit beta: weak evidence
- narJ (PA3873), respiratory nitrate reductase subunit delta: weak evidence
- tam (PA2564), hypothetical protein: weak evidence
- PA1208, hypothetical protein: weak evidence
- rplD (PA4262), 50S ribosomal protein L4: weak evidence
- PA2658, hypothetical protein: weak evidence
- clpP2 (PA3326), ATP-dependent Clp protease proteolytic subunit: weak evidence
- phzD1 (PA4213), phenazine biosynthesis protein PhzD: weak evidence
- PA1689, hypothetical protein: weak evidence
- pscH (PA1721), type III export protein PscH: weak evidence
- PA0419, 16S ribosomal RNA methyltransferase RsmE: weak evidence
- aceE (PA5015), pyruvate dehydrogenase subunit E1: weak evidence
- fabH (PA3333), 3-oxoacyl-ACP synthase: weak evidence
- rpsC (PA4257), 30S ribosomal protein S3: weak evidence
- PA2317, oxidoreductase: weak evidence
- PA5303, hypothetical protein: weak evidence
- pilP (PA5041), type 4 fimbrial biogenesis protein PilP: weak evidence
- dgcA (PA5398), dimethylglycine catabolism protein DgcA: weak evidence
- hcnB (PA2194), hydrogen cyanide synthase HcnB: weak evidence
- PA2318, hypothetical protein: weak evidence
- ccoP2 (PA1555), cytochrome C oxidase cbb3-type subunit CcoP: weak evidence
- PA5220, hypothetical protein: weak evidence
- secE (PA4276), preprotein translocase subunit SecE: weak evidence
- pscJ (PA1723), type III export protein PscJ: weak evidence
- PA0722, hypothetical protein: weak evidence
- PA2485, hypothetical protein: weak evidence
- PA3867, DNA invertase: weak evidence
- narK2 (PA3876), nitrite extrusion protein 2: weak evidence
- opmD (PA4208), hypothetical protein: weak evidence
- PA4441, hypothetical protein: weak evidence
- PA5507, hypothetical protein: weak evidence
- rho (PA5239), transcription termination factor Rho: weak evidence
- secY (PA4243), preprotein translocase subunit SecY: weak evidence
- PA5132, hypothetical protein: weak evidence
- kdpB (PA1634), potassium-transporting ATPase subunit B: weak evidence
- pscG (PA1720), type III export protein PscG: weak evidence
- narG (PA3875), respiratory nitrate reductase subunit alpha: weak evidence
- narI (PA3872), respiratory nitrate reductase subunit gamma: weak evidence
- PA3283, hypothetical protein: weak evidence
- PA1006, hypothetical protein: weak evidence
- PA1007, hypothetical protein: weak evidence
- PA3330, short-chain dehydrogenase: weak evidence
- PA3332, hypothetical protein: weak evidence
- rnhB (PA3642), ribonuclease HII: weak evidence
- PA3334, acyl carrier protein: weak evidence
- nrdJb (PA5496), NrdJb protein: weak evidence
- PA3336, major facilitator superfamily transporter: weak evidence
- fdx (PA3809), (2Fe-2S) ferredoxin: weak evidence
- tolR (PA0970), TolR protein: weak evidence
- PA5546, hypothetical protein: weak evidence
- PA1611, sensor/response regulator hybrid protein: weak evidence
- arcA (PA5171), arginine deiminase: weak evidence
- arcB (PA5172), ornithine carbamoyltransferase: weak evidence
- PA1612, hypothetical protein: weak evidence
- arcC (PA5173), carbamate kinase: weak evidence
- phzB2 (PA1900), phenazine biosynthesis protein: weak evidence
- moaA1 (PA3870), molybdenum cofactor biosynthesis protein A: weak evidence
- opdC (PA0162), histidine porin OpdC: weak evidence

Targets with no stated sign (27):
- PA4132, hypothetical protein: strong evidence
- mexZ (PA2020), transcriptional regulator: strong evidence
- PA4781, cyclic di-GMP phosphodiesterase: strong evidence
- PA3458, transcriptional regulator: strong evidence
- aguR (PA0294), transcriptional regulator AguR: strong evidence
- PA3899, RNA polymerase sigma factor: strong evidence
- roxS (PA4494), RoxS protein: strong evidence
- sigX (PA1776), RNA polymerase sigma factor SigX: weak evidence
- lasR (PA1430), transcriptional regulator LasR: strong evidence
- PA5440, peptidase: strong evidence
- PrrF1 (PA4704.1), regulatory RNA PrrF1: strong evidence
- PA1196, transcriptional regulator: strong evidence
- dnr (PA0527), transcriptional regulator Dnr: strong evidence
- cbrB (PA4726), two-component response regulator CbrB: strong evidence
- rhlR (PA3477), transcriptional regulator RhlR: strong evidence
- amrZ (PA3385), alginate and motility regulator Z: strong evidence
- fliA (PA1455), flagellar biosynthesis sigma factor: strong evidence
- PA5506, hypothetical protein: strong evidence
- narL (PA3879), transcriptional regulator NarL: strong evidence
- PA2384, hypothetical protein: strong evidence
- anr (PA1544), transcriptional regulator Anr: strong evidence
- gacA (PA2586), response regulator GacA: strong evidence
- PA3225, transcriptional regulator: strong evidence
- kdpD (PA1636), two-component sensor KdpD: strong evidence
- vreR (PA0676), sigma factor regulator VreR: strong evidence
- pprB (PA4296), two-component response regulator, PprB: strong evidence
- psrA (PA3006), transcriptional regulator PsrA: strong evidence
